ACSL4 activates ferroptosis following phosphorylation by isoform Beta-II of PRKCB (Human).
GO-CAM causal activity model. Organism: Homo sapiens.

Activities:
1. protein serine/threonine kinase activity, enabled by PRKCB [direct assay: PMID 35027735]
   input: ACSL4 [PMID 35027735]
   part of: positive regulation of ferroptosis [PMID 35027735]
   directly positively regulates (+) step 3 (ACSL4 long-chain fatty acid-CoA ligase activity) [direct assay: PMID 35027735]; step 2 (ACSL4 arachidonate-CoA ligase activity) [direct assay: PMID 35027735]
2. arachidonate-CoA ligase activity, enabled by ACSL4 [direct assay: PMID 31061331]
   arachidonate => arachidonoyl-CoA(4-) [PMID 31061331]
   occurs in: mitochondrial outer membrane [PMID 38720107]
   part of: positive regulation of ferroptosis [PMID 35027735, PMID 38720107]
3. long-chain fatty acid-CoA ligase activity, enabled by ACSL4 [direct assay: PMID 31061331]
   all-cis-docosa-7,10,13,16-tetraenoate => (7Z,10Z,13Z,16Z)-docosatetraenoyl-CoA(4-) [PMID 31061331]
   occurs in: mitochondrial outer membrane [PMID 38720107]
   part of: positive regulation of ferroptosis [PMID 35027735, PMID 38720107]

Gene products: ACSL4, PRKCB